# Spermine synthase (gene SMS, UniProt P52788, HMDBP00217, locus Xp22.1); also called SPMSY, Spermidine aminopropyltransferase

Organism: Homo sapiens
Type: enzyme
EC: 2.5.1.22
General function: Involved in spermine synthase activity
Specific function: Catalyzes the production of spermine from spermidine and decarboxylated S-adenosylmethionine (dcSAM).
Domains: Spermine_synth (PF01564)

## Reactions
reaction R02869 (experimental data)

## Associated metabolites
1,3-Diaminopropane (PMID 6438490); S-Adenosylmethioninamine; 5'-Methylthioadenosine; Spermine (PMID 11040105, 11160858, 14508504, 15459188, 21318891, 21318872, 11950995, 16515550, 16651710); Spermidine; Norspermidine; N1-Acetylspermine; Putrescine

## Pathways
Arginine and proline metabolism (map00330); beta-Alanine metabolism (map00410); Cysteine and methionine metabolism (map00270); Glutathione metabolism (map00480); Spermidine and Spermine Biosynthesis (SMP00445); spermine biosynthesis

## Gene Ontology
Biological process: polyamine metabolic process; spermine biosynthetic process; methionine metabolic process
Cellular component: cytosol
Function: catalytic activity; transferase activity; spermine synthase activity; transferase activity, transferring alkyl or aryl (other than methyl) groups
Molecular function: spermidine synthase activity; spermine synthase activity
Process: cellular biogenic amine metabolic process; metabolic process; cellular metabolic process; cellular amino acid and derivative metabolic process; cellular amino acid derivative metabolic process; polyamine metabolic process; polyamine biosynthetic process; spermine biosynthetic process

## References
PMID 14702039, PMID 15489334, PMID 15592455, PMID 19413330, PMID 15772651, PMID 12665801, PMID 7546290, PMID 9299240, PMID 14508504, PMID 18367445